Gly-Phe (cpd15605) in ModelSEED biochemistry

formula C11H14N2O3, charge 0, mass 222.0

Formed in:
- ATP + Glycine + L-Phenylalanine <=> ADP + Phosphate + H+ + Gly-Phe (rxn09913)
- H2O [inside] + ATP [inside] + Gly-Phe [outside] => ADP [inside] + Phosphate [inside] + H+ [inside] + Gly-Phe [inside] (rxn12850, EC 3.A.1.5.-)
Consumed in:
- H2O + Gly-Phe <=> Glycine + L-Phenylalanine (rxn12846, EC 3.4.11.2)